# Casein kinase II complex, CSNK2A1 variant
Organism: Homo sapiens
Complex Portal accession: CPX-914
Also called: CK2 alpha complex
Assembly: Heterotetramer

Serine/threonine-protein kinase that phosphorylates substrates containing acidic residues both N- and C-terminal to the phosphorylated serine or threonine.

Properties: The CK2B regulatory subunits orm a stable dimer linking the two catalytic subunits CK2A, which make no direct contact with one another. Each CK2A interacts with both regulatory chains, predominantly via an extended C-terminal tail of the regulatory domains. CK2A is a constitutively active enzyme. Its interacting partner CK2B does not switch on/off the CK2A activity when assembling with it in the tetrameric complex which instead shows increased or decreased activity on different subsets of substrates in comparison with the monomeric CK2A. The inactive form of the enzyme consists of asymmetric A2B2 tetramers organized in trimeric rings .

Gene Ontology: protein serine/threonine kinase activity (GO:0004674); protein kinase CK2 complex (GO:0005956)

Components:
CSNK2B (Casein kinase II subunit beta, UniProt P67870), 2 copies
CSNK2A1 (Casein kinase II subunit alpha, UniProt P68400), 2 copies

EC: 2.7.11.1
Rhea reactions: RHEA:17989, RHEA:46608
PDB structures: 1jwh, 4md9, 4nh1, 4md8, 4dgl, 4md7
Evidence: physical interaction evidence used in manual assertion (ECO:0000353); intact:EBI-3928226
References: PMID 12396231, PMID 22506723, PMID 11574463, PMID 24594356, PMID 24175891